Ortholog: benzaldehyde dehydrogenase (NAD+) / indole-3-acetaldehyde oxidase
KEGG ortholog K22417
Symbol: AAO4
EC: 1.2.1.28, 1.2.3.7

## Reactions catalysed
Indole-3-acetaldehyde + Oxygen + H2O <=> Indole-3-acetate + Hydrogen peroxide (R02681)

## Pathways
Tryptophan metabolism (map00380)
Metabolic pathways (map01100)

## Functional classification
Enzymes > 1. Oxidoreductases > 1.2  Acting on the aldehyde or oxo group of donors > 1.2.1  With NAD+ or NADP+ as acceptor > 1.2.1.28  benzaldehyde dehydrogenase (NAD+)
Enzymes > 1. Oxidoreductases > 1.2  Acting on the aldehyde or oxo group of donors > 1.2.3  With oxygen as acceptor > 1.2.3.7  indole-3-acetaldehyde oxidase

## Genes in model organisms
Arabidopsis thaliana (thale cress): AO4

## Cross-references
GO: 0018479 0050302

## References
Ibdah M et al. An aldehyde oxidase in developing seeds of Arabidopsis converts benzaldehyde to benzoic Acid. Plant Physiol 150:416-23 (2009) doi:10.1104/pp.109.135848
